A KEGG ortholog group

Functional classification:
KEGG Orthology (KO) > Brite Hierarchies > Protein families: signaling and cellular processes > Ion channels
Ion channels > Voltage-gated cation channels > Potassium channel, voltage-gated (Kv)

Name of this ortholog: potassium voltage-gated channel Shaker-related subfamily A member 10
KEGG ortholog K04881
Symbol: KCNA10, KV1.8

Genes in model organisms:
Homo sapiens (human): KCNA10
Mus musculus (house mouse): Kcna10
Rattus norvegicus (rat): Kcna10
Danio rerio (zebrafish): kcna10a, 567521

Cross-references:
GO: 0005249
TC: 1.A.1.2

References:
Lang R et al. KCNA10: a novel ion channel functionally related to both voltage-gated potassium and CNG cation channels. Am J Physiol Renal Physiol 278:F1013-21 (2000) PMID:10836990
